Lactose degradation in Staphylococcus aureus (strain MSSA476)

Class: Carbohydrate metabolism

Sub-pathway: D-galactose 6-phosphate and beta-D-glucose from lactose 6-phosphate
Step 1 of 1: 6-phospho-beta-galactosidase, gene lacG (SAS2090), UniProt Q6G7C5, EC 3.2.1.85
  a 6-phospho-beta-D-galactoside + H2O = D-galactose 6-phosphate + an alcohol [RHEA:24568]
  Evidence for the pathway: by sequence model
